Mylk2 (MGI:MGI:2139434)
Organism: Mus musculus
Type: Gene Ontology causal activity model

Annotated activities:
- Mylk2 acts causally upstream of or within neuromuscular synaptic transmission (occurs in skeletal musculature) [genetic interaction: PMID 16606832]